Text mining of the figure suggests these Homo sapiens genes: CHI3L1, TNF, STAT3

Caption: CHI3L1’s role in the pathology of Alzheimer’s disease through modulation of neuroinflammation. As chronic inflammation progresses, astrocytes and microglia release proinflammatory mediators, including CHI3L1, cytokines, and chemokines. CHI3L1 regulates IL-6 levels, which in turn elevates IL-1β and TNF-α levels, disrupting the BBB and initiating neuroinflammation, ultimately leading to neuronal death. IL-6 activation stimulates astrocytes, with reactive astrocytes (marked by increased GFAP) promoting amyloid-beta (Aβ) aggregation and Tau phosphorylation. Through STAT3 activation, CHI3L1 promotes APP expression in neurons, further driving Aβ aggregation and cognitive decline. Additionally, CHI3L1 induces microglial activation by regulating IL-6, resulting in the production of IL-6, IL-1β, and TNF-α, which exacerbates neuroinflammation and disrupts neurotransmitter signaling. CHI3L1 also activates the MAPK and NF-κB pathways, contributing to Aβ accumulation and neuronal inflammation via RAGE activation in both astrocytes and neurons
Paper: Chitinase-3-like-1: a multifaceted player in neuroinflammation and degenerative pathologies with therapeutic implications. Pharaoh Fellow Mwale, et al. Mol Neurodegener. 2025;20(NA). PMC11742494, F7
Pathway figure: CHI3L1’s role in the pathology of Alzheimer’s disease through modulation of neuroinflammation
